Biosynthetic pathway of MIA in C
Characterization of a second secologanin synthase isoform producing both secologanin and secoxyloganin allows enhanced de novo assembly of a Catharanthus roseus transcriptome. Thomas Dugé de Bernonville, et al. BMC Genomics. 2015;16(1):619. PMC4541752, F1

The biosynthetic pathway of MIA in C. roseus leaves. Simplified representation of the MIA biosynthesis in C. roseus highlighting the subcellular organization of the central steps of the pathway. Known single enzymatic steps in each cell type are indicated by grey arrows and abbreviation of enzyme names. Broken grey arrows and broken pink arrows indicate unknown enzymatic steps and metabolite translocation, respectively. DXS, 1-deoxy-D-xylulose-5-phosphate (DXP) synthase; DXR, DXP reductoisomerase; CMS, 4-(cytidine 5′-diphospho)-2C-methyl-D-erythritol (CM) synthase; CMK, CM kinase; MECS, 2C-methyl-D-erythritol-2,4-cyclodiphosphate (MEC) synthase; HDS, hydroxymethylbutenyl 4-diphosphate (HD) synthase; HDR, HD reductase; IDI, isopentenyl diphosphate isomerase; GPPS, geranyl diphosphate synthase; GES, geraniol synthase; G10H (CYP76B6), geraniol 10-hydroxylase; CPR, cytochrome P450-reductase; 10HGO, 10-hydroxygeraniol oxidoreductase; IO, iridoid oxidase; IS, iridoid synthase; 7DLGT, 7-deoxyloganetic acid glucosyltransferase; 7DLH, 7-deoxyloganic acid 7-hydroxylase; LAMT, loganic acid O-methyltransferase; SLS (CYP72A1), secologanin synthase; TDC, tryptophan decarboxylase; STR, strictosidine synthase; SGD, strictosidine β-glucosidase; T16H2 (CYP71D351), tabersonine 16-hydroxylase 2; 16OMT, 16-hydroxytabersonine O-methyltransferase; NMT, 16-methoxy-2,3-dihydrotabersonine N-methyltransferase; D4H, desacetoxyvindoline 4-hydroxylase; DAT, deacetylvindoline 4-O-acetyltransferase. DMAPP, dimethylallyl diphosphate; GAP, glyceraldehyde 3-phosphate; IPP, isopentenyl diphosphate
